One subsystem of Ankrah2021 - Genome scale metabolic model of Drosophila gut microbe Acetobacter fabarum (BioModels MODEL2002040002), a genome-scale metabolic model of Acetobacter fabarum: 4 reactions and 1 gene.

1. Cyclopropane fatty acid synthase (Phosphatidylethanolamine, n-C16:0), EC 2.1.1.79
   2 S-Adenosyl-L-methionine + phosphatidylethanolamine (dihexadec-9enoyl, n-C16:1) => 2 S-Adenosyl-L-homocysteine + cyclopropane phosphatidylethanolamine (dihexadec-9,10-cyclo-anoyl, n-C16:0 cyclo) + 2 H+  (cytoplasm)
   Genes: HK20_08735

2. Cyclopropane fatty acid synthase (Phosphatidylglycerol, n-C16:0), EC 2.1.1.79
   2 S-Adenosyl-L-methionine + Phosphatidylglycerol (dihexadec-9-enoyl, n-C16:1) => 2 S-Adenosyl-L-homocysteine + Cyclopropane phosphatidylglycerol (dihexadec-9,10-cyclo-anoyl, n-C16:0 cyclo) + 2 H+  (cytoplasm)
   Genes: HK20_08735

3. Cyclopropane fatty acid synthase (Phosphatidylethanolamine, n-C18:0), EC 2.1.1.79
   2 S-Adenosyl-L-methionine + phosphatidylethanolamine (dioctadec-11-enoyl, n-C18:1) => 2 S-Adenosyl-L-homocysteine + Cyclopropane phosphatidylethanolamine (dioctadec-11,12-cyclo-anoyl, n-C18:0 cyclo) + 2 H+  (cytoplasm)
   Genes: HK20_08735

4. Cyclopropane fatty acid synthase (Phosphatidylglycerol, n-C18:0), EC 2.1.1.79
   2 S-Adenosyl-L-methionine + Phosphatidylglycerol (dioctadec-11-enoyl, n-C18:1) => 2 S-Adenosyl-L-homocysteine + Cyclopropane phosphatidylglycerol (dioctadec-11,12-cyclo-anoyl, n-C18:0 cyclo) + 2 H+  (cytoplasm)
   Genes: HK20_08735

Subsystem: Glycerophospholipid Metabolism